Pathway figure: Action and impact of sustained Gq-protein signaling on striatal circuitry
Paper: Sustained Gq-Protein Signaling Disrupts Striatal Circuits via JNK. Luigi Bellocchio, et al. J Neurosci. 2016 Oct 12;36(41):10611-10624. PMC6601931, F9
Candidate Homo sapiens genes, from OCR of the figure and alias matching: MAPK8, PLCB1, PLCB2, PLCE1, PLCD3, PLCD1, PLCB3, PLCB4, PLCZ1, PLCG1, PLCG2, PLCD4, MAPK10, MSN, MAPK9, PTK2B

Caption: Proposed mechanism of action and impact of sustained Gq-protein signaling on striatal circuitry. A, Gq-protein-coupled signaling upon hM3Dq overactivation in MSNs in vitro induces cell death via a PLC/Ca2+/PYK2/JNK pathway. B, Gq-protein-coupled signaling upon hM3Dq overactivation in MSNs in vivo induces neuronal dysfuction via JNK, which translates into loss of hyperlocomotion and motor discoordination (upon D1R-MSN dysfunction) or into hyperlocomotion and wakefulness (upon D2R-MSN dysfunction).
